MNXR160754: Phosphatidylinositol 3-kinase (20:5(5Z,8Z,11Z,14Z,17Z)/16:1(9Z))

Reaction: Phosphatidylinositol(20:5(5Z,8Z,11Z,14Z,17Z)/16:1(9Z)) (MNXM1093622) + ATP (MNXM3) = 1-Phosphatidyl-1D-myo-inositol 3-phosphate(20:5(5Z,8Z,11Z,14Z,17Z)/16:1(9Z)) (MNXM1093642) + ADP (MNXM40333)
Not balanced or not checked.
Compounds:
- Phosphatidylinositol(20:5(5Z,8Z,11Z,14Z,17Z)/16:1(9Z)) (MNXM1093622; biggM:pail205n31619Z)
- ATP (MNXM3; chebi:30616), C10H12N5O13P3, charge -4, SMILES NC1=NC=NC2=C1N=CN2[C@@H]1O[C@H](COP(=O)([O-])OP(=O)([O-])OP(=O)([O-])[O-])[C@@H](O)[C@H]1O
- 1-Phosphatidyl-1D-myo-inositol 3-phosphate(20:5(5Z,8Z,11Z,14Z,17Z)/16:1(9Z)) (MNXM1093642; biggM:pail3p205n31619Z)
- ADP (MNXM40333; chebi:456216), C10H12N5O10P2, charge -3, SMILES NC1=NC=NC2=C1N=CN2[C@@H]1O[C@H](COP(=O)([O-])OP(=O)([O-])[O-])[C@@H](O)[C@H]1O

The same reaction in each source database:
- BiGG PIP3K_EPA_HDE_c (Phosphatidylinositol 3-kinase (20:5(5Z,8Z,11Z,14Z,17Z)/16:1(9Z))): ADP C10H12N5O10P2 + H+ + 1-Phosphatidyl-1D-myo-inositol 3-phosphate(20:5(5Z,8Z,11Z,14Z,17Z)/16:1(9Z)) = ATP C10H12N5O13P3 + Phosphatidylinositol(20:5(5Z,8Z,11Z,14Z,17Z)/16:1(9Z))
